IK (Homo sapiens): relations recorded in Comparative Toxicogenomics Database
This database curates links between chemicals and genes. Its gene-to-gene pairs are inferred by rule, often only because both genes are linked to the same chemical, so the cited papers may not show a direct effect.

IK has its expression controlled by INS [PMID 28628672].
IK has its state changed by OGA.
IK is affected by 2-methylcholine [PMID 21179406]; 3-isobutyl-1-methyl-7H-xanthine [PMID 28628672]; Arsenic Trioxide [PMID 20458559]; CGP 52608 [PMID 28238834]; FR900359 [PMID 37730182]; N(alpha)-methyl-L-tryptophan [PMID 31054353]; Selenium [PMID 19244175]; Vitamin E [PMID 19244175]; benzo[a]pyrene diol epoxide I [PMID 26238291]; bisphenol A [PMID 28628672]; bisphenol F [PMID 28628672]; carbamazepine [PMID 25979313]; dexamethasone [PMID 28628672]; diethylstilbestrol [PMID 36621641]; doxorubicin [PMID 29803840]; enzyme inhibitor [PMID 23301498]; hydrogen peroxide [PMID 20044591]; indometacin [PMID 28628672]; ivermectin [PMID 32959892]; methyl methanesulfonate [PMID 23649840]; paracetamol [PMID 26690555]; poly(propyleneimine) analog [PMID 16308212]; ribonucleotide; sunitinib [PMID 31533062]; uranium atom [PMID 15672453].
IK is affected by urethane [PMID 28818685].
IK is in a complex with RORA.